A biochemical reaction

## Equation
Cyclohexylamine + Oxygen + H2O <=> Cyclohexanone + Hydrogen peroxide + Ammonia

## Compounds
H2O (C00001, H2O)
Oxygen (C00007, O2)
Ammonia (C00014, NH3)
Hydrogen peroxide (C00027, H2O2)
Cyclohexanone (C00414, C6H10O)
Cyclohexylamine (C00571, C6H13N)

## Substrate-product pairs
Cyclohexanone / Cyclohexylamine (RC00665)
Oxygen / Hydrogen peroxide (RC02755)

## Pathways
Caprolactam degradation (map00930)
Microbial metabolism in diverse environments (map01120)

This reaction is cyclohexylamine:oxygen oxidoreductase (deaminating).
KEGG reaction R02233

## Enzymes
cyclohexylamine oxidase (EC 1.4.3.12)

## Cross-references
RHEA: 18436
